A drug

Efficacy:
- Vaccine

Interactions:
- Drug interaction

Name of this drug: Freeze-dried live attenuated varicella vaccine
KEGG drug D08777

Classification:
- Therapeutic category of drugs in Japan > 6  Agents against pathologic organisms and parasites > 63  Biological preparations > 631  Vaccines > 6313  Viral vaccines
- Anatomical Therapeutic Chemical (ATC) classification > J ANTIINFECTIVES FOR SYSTEMIC USE > J07 VACCINES > J07B VIRAL VACCINES > J07BK Varicella zoster vaccines > J07BK01 Varicella, live attenuated
- USP drug classification > Immunological Agents > Vaccines > Vaccines to Prevent Varicella > Varicella virus vaccine

Comment:
- Therapeutic category:
- ATC code:

Cross-references:
- PubChem:
- » Japanese version   » Back
